MNXR167658: reaction in the MetaNetX namespace

Reaction: (2E,8Z,11Z,14Z,17Z,20Z,23Z)-hexacosaheptaenoyl-CoA + H(+) + NADPH = (8Z,11Z,14Z,17Z,20Z,23Z)-hexacosahexaenoyl-CoA + NADP(+)
Mass and charge balanced.
Compounds:
- (2E,8Z,11Z,14Z,17Z,20Z,23Z)-hexacosaheptaenoyl-CoA (MNXM145986; chebi:76493), C47H68N7O17P3S, charge -4, SMILES CC/C=C\C/C=C\C/C=C\C/C=C\C/C=C\C/C=C\CCCC/C=C/C(=O)SCCNC(=O)CCNC(=O)[C@H](O)C(C)(C)COP(=O)([O-])OP(=O)([O-])OC[C@H]1O[C@@H](N2C=NC3=C2N=CN=C3N)[C@H](O)[C@@H]1OP(=O)([O-])[O-]
- H(+) (MNXM1; mnx:PROTON), H, charge 1, SMILES [H+]
- NADPH (MNXM738702; chebi:57783), C21H26N7O17P3, charge -4, SMILES NC(=O)C1=CN([C@@H]2O[C@H](COP(=O)([O-])OP(=O)([O-])OC[C@H]3O[C@@H](N4C=NC5=C4N=CN=C5N)[C@H](OP(=O)([O-])[O-])[C@@H]3O)[C@@H](O)[C@H]2O)C=CC1
- (8Z,11Z,14Z,17Z,20Z,23Z)-hexacosahexaenoyl-CoA (MNXM146022; chebi:74306), C47H70N7O17P3S, charge -4, SMILES CC/C=C\C/C=C\C/C=C\C/C=C\C/C=C\C/C=C\CCCCCCC(=O)SCCNC(=O)CCNC(=O)[C@H](O)C(C)(C)COP(=O)([O-])OP(=O)([O-])OC[C@H]1O[C@@H](N2C=NC3=C2N=CN=C3N)[C@H](O)[C@@H]1OP(=O)([O-])[O-]
- NADP(+) (MNXM5; chebi:58349), C21H25N7O17P3, charge -3, SMILES NC(=O)C1=CC=C[N+]([C@@H]2O[C@H](COP(=O)([O-])OP(=O)([O-])OC[C@H]3O[C@@H](N4C=NC5=C4N=CN=C5N)[C@H](OP(=O)([O-])[O-])[C@@H]3O)[C@@H](O)[C@H]2O)=C1

The same reaction in each source database:
- Rhea 39583: (2E,8Z,11Z,14Z,17Z,20Z,23Z)-hexacosaheptaenoyl-CoA + NADPH + H(+) = (8Z,11Z,14Z,17Z,20Z,23Z)-hexacosahexaenoyl-CoA + NADP(+)
